Lipoyltransferase 1 (Zgc:152851, lipt1, UniProt Q08CP2)

Organism: not recorded

Reactions catalysed
Lipoyl-AMP + a [lipoyl-carrier protein]-L-lysine => Protein N6-(lipoyl)lysine + Adenosine monophosphate